Local action of atrial natriuretic peptide (ANP) in cardiomyocytes
Cardiovascular Pleiotropic Effects of Natriuretic Peptides. Maurizio Forte, et al. Int J Mol Sci. 2019 Aug;20(16):3874. PMC6719167, F1

Local action of atrial natriuretic peptide (ANP) in cardiomyocytes. ANP is secreted by cardiomyocytes in response to cardiac stress. After secretion, ANP binds to the natriuretic peptide receptor (NPR-A) and activates the cGMP/PKG pathway. Anti-hypertrophic and anti-fibrotic effects of ANP occur through autocrine and paracrine mechanisms. Arrow-headed lines indicate activation, whereas bar-headed lines indicate inhibition. Legend: c-Jun N-terminal kinase (JNK); cyclic guanosine monophosphate (cGMP); extracellular signal-regulated kinase (ERK); mitogen-activated protein kinase phosphatase-1 (MKP-1); natriuretic peptide receptor type A (NPR-A); nuclear factor of activated T-cells (NFAT); p38 mitogen-activated protein kinase (MAPKs); protein kinases G (PKG). See text for further details. The figure was made using tools provided by Servier Medical Arts, amongst others.

Possible Homo sapiens genes, matched automatically to the figure's text: MAPK8, MAPK9, MAPK10, NFATC1, NFATC2, NFATC3, NFATC4, NFAT5, NPR1, PRKG1, NPPA, DUSP1
